MNXR104071: Ribonucleoside-triphosphate reductase (ATP) (flavodoxin)

Reaction: dATP + Flavodoxin (oxidized) - obsolete + H2O = ATP + Flavodoxin (reduced) - obsolete
Not balanced or not checked.
Compounds:
- dATP (MNXM286; chebi:61404), C10H12N5O12P3, charge -4, SMILES NC1=NC=NC2=C1N=CN2[C@H]1C[C@H](O)[C@@H](COP(=O)([O-])OP(=O)([O-])OP(=O)([O-])[O-])O1
- Flavodoxin (oxidized) - obsolete (MNXM727218; biggM:fldox)
- H2O (WATER; mnx:WATER), H2O, charge 0, SMILES [H]O[H]
- ATP (MNXM3; chebi:30616), C10H12N5O13P3, charge -4, SMILES NC1=NC=NC2=C1N=CN2[C@@H]1O[C@H](COP(=O)([O-])OP(=O)([O-])OP(=O)([O-])[O-])[C@@H](O)[C@H]1O
- Flavodoxin (reduced) - obsolete (MNXM727502; biggM:fldrd)

The same reaction in each source database:
- BiGG RNTR1c (Ribonucleoside-triphosphate reductase (ATP) (flavodoxin)): DATP C10H12N5O12P3 + H2O H2O + Flavodoxin (oxidized) - obsolete = ATP C10H12N5O13P3 + Flavodoxin (reduced) - obsolete
